Kinetic measurements of one enzymatic reaction
Homo sapiens: 1,4-lactonase (EC 3.1.1.25).
  - forward direction; rate law Michaelis-Menten; recombinant; pH 8; Km(5-Valerolactone) 0.00057 ± 2e-05 M, concentration(Ca2+) 0.001 M, kcat 210 ± 9 s^-1, kcat/Km(5-Valerolactone) 3.7e+05 ± 3.5e+04 M^-1 s^-1
Also curated for: Homo sapiens EC 3.1.1.25 1,4-lactonase (PMID 16407305).

Reaction: H2O + 5-Valerolactone <-> 5-Hydroxypentanoate (SABIO-RK)
KEGG Reaction: R10980
MetaNetX Reaction: MNXR150966